Relations of Homo sapiens SMARCD2 in Comparative Toxicogenomics Database, through Pathway Commons
Gene-to-gene relations here were derived automatically, often by joining two papers through a shared chemical. They need not mean that one gene acts on the other.

SMARCD2 has its expression controlled by TGFB1 [PMID 30165855].
SMARCD2 is affected by 17beta-estradiol [PMID 30165855]; 2,2',4,4'-Tetrabromodiphenyl ether [PMID 31675489]; 2,4,6-tribromophenol [PMID 31675489]; 2,4-dibromophenyl 2,4,6-tribromophenyl ether [PMID 31675489]; 3,3',5,5'-tetrabromobisphenol A [PMID 31675489]; Arsenic [PMID 21291286]; CGP 52608 [PMID 28238834]; Copper [PMID 20971185]; FR900359 [PMID 37730182]; N(alpha)-methyl-L-tryptophan [PMID 31054353]; Selenium [PMID 19244175]; Vitamin E [PMID 19244175]; acrylamide [PMID 32763439]; aflatoxin B1 [PMID 28458013]; all-trans-retinoic acid [PMID 16054129]; benzo[a]pyrene [PMID 27901495]; bisphenol A [PMID 31675489]; cisplatin [PMID 27392435]; cobalt dichloride [PMID 19376846]; copper(II) sulfate [PMID 19549813]; coumarin [PMID 35688186]; cyclosporin A [PMID 20106945, 25562108, 27989131]; decabromodiphenyl ether [PMID 31675489]; doxorubicin [PMID 29803840]; hydrogen peroxide [PMID 21179406].
SMARCD2 is affected by ivermectin [PMID 32959892]; urethane [PMID 28818685]; valproic acid [PMID 25979313, 29154799].
SMARCD2 is in a complex with RORA.